Pathway figure: Glucose metabolic pathways in immune cells
Paper: Immunometabolism in the pathogenesis of systemic lupus erythematosus. Chen-xing Zhang, et al. J Transl Autoimmun. 2020;3:100046. PMC7388408, F2
Candidate Homo sapiens genes, from OCR of the figure and alias matching: TRA, TRB, TRD, TRG, PIK3CA, PIK3CG, PIK3R3, PIK3R4, PIK3CB, PIK3CD, PIK3R5, PIK3R6, HIF1A, MYC, PRKAG2, PRKAA1, PRKAA2, PRKAB1, PRKAB2, PRKAG1, PRKAG3, RPTOR, MTOR, BCR, CAPG, TNFSF13B

Caption: Glucose metabolic pathways in immune cells. The glucose metabolic pathway includes both glycolysis and oxidative phosphorylation. T cell receptor (TCR) stimulation activates mechanistic target of rapamycin complex 1 (mTORC1) through PI3K-AMPK pathway. Low levels of NADPH and glutathione leads to increased levels of mitochondrial reactive oxygen species (ROS) and decreased levels of ATP. It also contributes to mTORC1 activation, directly or through elevated levels of kynurenine. mTORC1 activation facilitates glucose metabolism through hypoxia-inducible factor 1α (HIF-1α) and Myc. In B cells, B cell activating factor (BAFF) and B cell receptor (BCR) signals increase glucose metabolism and glycolysis. This promotes pyruvate influx into the mitochondria, which is essential for the survival of long-lived plasma cells.
